Relations of Homo sapiens ALG9 in HumanCyc, through Pathway Commons
Pathway Commons derived these pairs by rule from the database's reactions. Any PMIDs belong to those reactions, and may not test the pair.

ALG9 catalyses a step that follows the step catalysed by ALG12 [PMID 11983712, 12030331, 15148656, 15945070, 16859551]; ALG3 [PMID 12030331, 12200473, 15148656, 15840742, 15945070, 16859551]; DPM1 [PMID 10835346]; DPM2 [PMID 10835346]; DPM3 [PMID 10835346].
ALG9 catalyses a step that precedes the step catalysed by ALG12 [PMID 11983712, 12030331, 12217961, 15148656, 15945070, 16859551]; ALG5; ALG6 [PMID 10359825, 10914684, 10924277, 12030331, 15148656, 15945070 and 3 more]; DPAGT1; DPM1 [PMID 10835346]; DPM2 [PMID 10835346]; DPM3 [PMID 10835346].
ALG9 controls consumption of dolichyl D-mannosyl phosphate.
ALG9 controls production of alpha-D-Man-(1->2)-alpha-D-Man-(1->2)-alpha-D-Man-(1->3)-[alpha-D-Man-(1->2)-alpha-D-Man-(1->3)-[alpha-D-Man-(1->2)-alpha-D-Man-(1->6)]-alpha-D-Man-(1->6)]-beta-D-Man-(1->4)-beta-D-GlcNAc-(1->4)-D-GlcNAc(PP-Dol)(2-); dolichyl phosphate.